Receptor: TF
Organism: Homo sapiens
Protein name: Serotransferrin

Ligands in cell-cell communication lists:
1. TFRC (Transferrin receptor protein 1): listed by HPMR (via LIANA); most lists have ligand and receptor the other way round